A KEGG ortholog group

## Pathways
- Homologous recombination (map03440)
- Fanconi anemia pathway (map03460)
- Pathways in cancer (map05200)
- Pancreatic cancer (map05212)
- Breast cancer (map05224)

## Diseases
- Pancreatic cancer (H00019)
- Ovarian cancer (H00027)
- Breast cancer (H00031)
- Glioma (H00042)
- Fanconi anemia (H00238)
- Fallopian tube cancer (H01554)
- Medulloblastoma (H01667)
- Nephroblastoma (H02301)
- Familial breast-ovarian cancer (H02531)

## Functional classification
- KEGG Orthology (KO) > Brite Hierarchies > Protein families: genetic information processing > Ubiquitin system
- KEGG Orthology (KO) > Brite Hierarchies > Protein families: genetic information processing > Chromosome and associated proteins
- KEGG Orthology (KO) > Brite Hierarchies > Protein families: genetic information processing > DNA repair and recombination proteins
- Ubiquitin system > Ubiquitin ligases (E3) > Multi subunit type E3 > BRCC complex
- Chromosome and associated proteins > Eukaryotic type > Centrosome formation proteins > Centrosome duplication proteins > Other centrosome duplication proteins
- DNA repair and recombination proteins > Eukaryotic type > DSBR (double strand breaks repair) > HR (homologous recombination) > BRCA complex
- DNA repair and recombination proteins > Eukaryotic type > DSBR (double strand breaks repair) > FA (Fanconi anemia) pathway > Downstream FA components

Name of this ortholog: breast cancer 2 susceptibility protein
KEGG ortholog K08775
Symbol: BRCA2, FANCD1

## Genes in model organisms
- Homo sapiens (human): BRCA2
- Mus musculus (house mouse): Brca2
- Arabidopsis thaliana (thale cress): BRCA2(IV), BRCA2B
- Rattus norvegicus (rat): Brca2
- Danio rerio (zebrafish): brca2
- Oryza sativa japonica (Japanese rice): 4324417

## References
- Holloman WK. Unraveling the mechanism of BRCA2 in homologous recombination. Nat Struct Mol Biol 18:748-54 (2011) doi:10.1038/nsmb.2096
- Hussain S et al. Direct interaction of FANCD2 with BRCA2 in DNA damage response pathways. Hum Mol Genet 13:1241-8 (2004) doi:10.1093/hmg/ddh135
- Wooster R et al. Identification of the breast cancer susceptibility gene BRCA2. Nature 378:789-92 (1995) PMID:8524414
